Fasciculol F
KEGG compound C19958

Properties
- Formula: C39H65NO11
- Exact mass: 723.4558
- Mol weight: 723.93

Classification
- Natural toxins > Fungal toxins > Mushroom toxins > Terpenoids

Cross-references
- CAS: 65694-21-5
- PubChem: 135626424
- KNApSAcK: C00035623
